Organism: Homo sapiens
Source: CPAD, pathway category

Members (31):
1. ATF3, BANP, BMAL1, CBX8, FBXW7, FOSL1, GRIA2, GSK3B, HEPACAM, HEYL, IFNA13, ING1, KDM1A, KLF6, KPNA2, MSLN, NANOG, NR1H4, PAX3, PER2, PIM1, PPP1R13L, ROR1, RPS15A, TET1, TP53BP1, USP7, WRAP53, XRCC5, ZFP82, ZNF331

Category: p53 signaling pathway